YbzH regulon
Bacillus clausii KSM-K16, RegPrecise 3

Biological process: Metabolite transport
Regulator family: ArsR
Regulator locus tag: ABC1381
Regulog: YbzH - Bacillales
Regulator type: Transcription factor
Regulation mode: repressor
Size: 2 genes in 2 operons
Method: comparative genomics reconstruction; positions are relative to the first gene's start codon

Regulated operons:
Operon ybcL
  Site: ACATCGACATATCGCGATAT at -75 (score 5.9)
  ybcL (ABC1382): Putative efflux transporter
Operon ybzH
  Site: ATATCGCAAAATGTAGATAT at -30 (score 5.5)
  ybzH (ABC1381): Transcriptional regulator, ArsR family
